# comQ (Tryptophan prenyltransferase ComQ, P33690), Bacillus subtilis subsp. subtilis str. 168

Lipid metabolism enzyme curated in SwissLipids (SLP:000001948). Curated reactions: 1.

- (2E)-geranyl diphosphate + L-tryptophyl-[protein] => 3-geranyl-2S,3R-dihydro-N-cyclo-L-tryptophyl-[protein] + diphosphate [RHEA:59493]